IRF2BPL (Homo sapiens): relations recorded in Comparative Toxicogenomics Database
This database curates links between chemicals and genes. Its gene-to-gene pairs are inferred by rule, often only because both genes are linked to the same chemical, so the cited papers may not show a direct effect.

IRF2BPL has its expression controlled by NOG [PMID 27188386]; TGFB1 [PMID 30165855].
IRF2BPL has its state changed by OGA.
IRF2BPL is affected by 17beta-estradiol [PMID 30165855]; 2,3,7,8-tetrachlorodibenzodioxine [PMID 20106945, 21632981]; 3-methylcholanthrene [PMID 20348232]; AM-251 [PMID 16500647]; FR900359 [PMID 37730182]; N-methyl-4-phenylpyridinium [PMID 24810058]; Resveratrol [PMID 26667767]; afimoxifene [PMID 21233418]; aflatoxin B1 [PMID 20106945]; all-trans-retinoic acid [PMID 21934132, 33167477]; benzo[a]pyrene [PMID 27901495]; benzo[a]pyrene diol epoxide I [PMID 20382639]; bis(2-chloroethyl) sulfide [PMID 19845377]; caffeine [PMID 35688186]; cisplatin [PMID 27594783]; cobalt dichloride [PMID 19320972]; cyclosporin A [PMID 25562108]; dorsomorphin [PMID 27188386]; doxorubicin [PMID 29803840]; entinostat [PMID 26272509, 27188386]; enzyme inhibitor [PMID 23301498]; estrogen [PMID 21233418]; ethanol [PMID 28986285]; formaldehyde [PMID 20655997]; ivermectin [PMID 32959892].
IRF2BPL is affected by leflunomide [PMID 28988120]; lipopolysaccharide [PMID 26667767]; methyl methanesulfonate [PMID 23649840]; ozone [PMID 35430440]; paracetamol [PMID 21420995, 33387578]; potassium chromate [PMID 22714537]; quercetin [PMID 21632981]; trichostatin A [PMID 27188386]; tris(2-butoxyethyl) phosphate [PMID 29024780]; tunicamycin [PMID 29453283]; urethane [PMID 28818685]; valproic acid [PMID 23179753, 25979313, 29154799]; vorinostat [PMID 27188386]; zoledronic acid [PMID 24714768].
IRF2BPL is in a complex with AHR.